NOP53: pathway-derived functional interactions
Reactome functional interaction network. Organism: Homo sapiens.

- NOP53 is acted on by [expression control] CEBPB, CTCF, E2F1, E2F6, ELK4, EP300, FOS, FOXA1, FOXA2, GABPA, HDAC2, JUN, JUNB, JUND, MAFF, MAFK, MAX, MYC, RAD21, REST, RFX5, SMC3, STAT1, TAF1, TCF7L2, TFAP2A, TFAP2C, YY1.